MNXR194199: reaction in the MetaNetX namespace

Reaction: holo-[ACP] + 2-acetyl-3,4a,8,10,11,12a-hexahydroxy-1,4,4a,5,12,12a-hexahydrotetracene-1,12-dione = 3-(2,4-dioxopentyl)-2,3,6,8,9-pentahydroxy-1-oxo-1,2,3,4-tetrahydroanthracene-2-carboxyl-[ACP]
Not balanced or not checked.
Compounds:
- holo-[ACP] (MNXM1091285; rheaG:9685)
- 2-acetyl-3,4a,8,10,11,12a-hexahydroxy-1,4,4a,5,12,12a-hexahydrotetracene-1,12-dione (MNXM748340; chebi:146218), C20H15O9, charge -1, SMILES CC(=O)C1=C([O-])CC2(O)CC3=CC4=CC(O)=CC(O)=C4C(O)=C3C(=O)C2(O)C1=O
- 3-(2,4-dioxopentyl)-2,3,6,8,9-pentahydroxy-1-oxo-1,2,3,4-tetrahydroanthracene-2-carboxyl-[ACP] (MNXM1134999; rheaG:16520)

The same reaction in each source database:
- Rhea 64096: 3-(2,4-dioxopentyl)-2,3,6,8,9-pentahydroxy-1-oxo-1,2,3,4-tetrahydroanthracene-2-carboxyl-[ACP] = 2-acetyl-3,4a,8,10,11,12a-hexahydroxy-1,4,4a,5,12,12a-hexahydrotetracene-1,12-dione + holo-[ACP] + H(+)
